D-tagatose 6-phosphate degradation in Streptococcus pneumoniae (strain P1031)

Class: Carbohydrate metabolism

Sub-pathway: D-glyceraldehyde 3-phosphate and glycerone phosphate from D-tagatose 6-phosphate
Step 1 of 2: Tagatose-6-phosphate kinase, gene lacC (SPP_1232), UniProt C1CKT7, EC 2.7.1.144
  D-tagatofuranose 6-phosphate + ATP = D-tagatofuranose 1,6-bisphosphate + ADP + H(+) [RHEA:12420]
  Evidence for the pathway: by sequence model
